The Tartronate Semialdehyde Hub

A scenario is the conversion of a defined substrate into a defined product. Each reaction list is pooled over the scenarios named above it and their alternative paths, so a single conversion may use only some of its reactions.

Scenario: Tartrate to Oxaloacetate
  2 Glyoxalate + H+ <=> CO2 + Tartronate semialdehyde (EC 4.1.1.47)
  Pyruvate + Tartronate semialdehyde <=> 2-Dehydro-3-deoxy-D-glucarate (EC 4.1.2.20)
  Tartrate => H2O + Oxaloacetate (EC 4.2.1.32)
  L-Ascorbate + H+ <=> L-xylo-Hexulonolactone (EC 1.1.3.8)
  NAD + Glycerate <=> NADH + H+ + Hydroxypyruvate (EC 1.1.1.26, 1.1.1.29, 1.1.1.81)
  Hydroxypyruvate <=> Tartronate semialdehyde (EC 5.3.1.22)
  NAD + Glycerate <=> NADH + H+ + Tartronate semialdehyde (EC 1.1.1.60)
  NADP + Glycerate <=> NADPH + H+ + Tartronate semialdehyde (EC 1.1.1.60)
  5-Dehydro-4-deoxy-D-glucarate <=> Pyruvate + Tartronate semialdehyde (EC 4.1.2.20)
  NADP + Glycerate <=> NADPH + H+ + Hydroxypyruvate (EC 1.1.1.79, 1.1.1.81)
  ATP + Glycerate <=> ADP + H+ + 3-Phosphoglycerate (EC 2.7.1.31)
  2 H2O + NAD + Glucurone <=> NADH + 3 H+ + D-Glucarate (EC 1.2.1.3)
  D-Glucarate <=> H2O + 5-Dehydro-4-deoxy-D-glucarate (EC 4.2.1.40)
  H+ + 5-Dehydro-4-deoxy-D-glucarate => H2O + CO2 + 2,5-Dioxopentanoate (EC 4.2.1.41)
  O2 + L-Gulonolactone => H2O2 + L-xylo-Hexulonolactone (EC 1.1.3.8)
  D-Mucic acid => H2O + 5-Dehydro-4-deoxy-D-glucarate (EC 4.2.1.42)